EVs in macrophage polarization within the ovarian tumor microenvironment
The role of macrophage polarization in ovarian cancer: from molecular mechanism to therapeutic potentials. Chenchen Xu, et al. Front Immunol. 2025;16(NA). PMC12052780, F5

The role of EVs in macrophage polarization within the ovarian tumor microenvironment. Tumor-derived EVs from ovarian cancer cells and associated stromal cells (like cancer-associated adipocytes) carry various bioactive molecules, including miRNAs, circRNAs, and lncRNAs, which influence macrophage behavior. EV-encapsulated components drive macrophages toward an M2 immunosuppressive phenotype, promoting immune evasion, tumor progression, chemoresistance, and metastasis. Key pathways involved include the CD24/Siglec-10 axis and the PI3K/AKT signaling pathway, activated by transferred miRNAs and regulatory proteins, enhancing tumor-supportive functions of macrophages and contributing to a microenvironment conducive to cancer survival and invasion

Possible Homo sapiens genes, matched automatically to the figure's text: LINC00958, GATA3, CD24, ADAMTS6, SREBF1, GLI1, KAT2B, KLF6, SOCS3, HOXA10, STAT3, SIRT1
